The comparison of different biosynthetic pathways for propane production
Microbial synthesis of propane by engineering valine pathway and aldehyde-deformylating oxygenase. Lei Zhang, et al. Biotechnol Biofuels. 2016;9:80. PMC4818529, F1

The comparison of different biosynthetic pathways for propane production. FAS pathway fatty acid biosynthesis pathway; Butanol pathway CoA-dependent butanol pathway of Clostridium sp.; Acc acetyl-CoA carboxylase, FabDH malonyl-CoA-ACP transacetylase and β-ketoacyl-ACP synthase, FabG β-ketoacyl-ACP reductase, FabA β-hydroxyacyl-ACP dehydrase, FabI enoyl-ACP reductase, Tes4 acyl-ACP thioesterase from Bacteroides fragilis, AtoB acetyl-CoA acetyltransferase, Hbd 3-hydroxybutyryl-CoA dehydrogenase, Crt 3-hydroxybutyryl-CoA dehydratase, Ter trans-2-enoyl-CoA reductase, YciA acyl-CoA thioester hydrolase, CAR carboxylic acid reductase, ADO aldehyde-deformylating oxygenase, alsS acetolactate synthase, ilvC ketol-acid reductoisomerase, ilvD dihydroxy-acid dehydratase, Kivd alpha-ketoisovalerate decarboxylase, ALR aldehyde reductase

Candidate Homo sapiens genes, from OCR of the figure and alias matching: FAS, HBD, ADO
